Organism: Lactobacillaceae
Source: RegPrecise 3
Regulator type: Transcription factor
Genomes: Lactobacillus plantarum WCFS1 (3 genes); Lactobacillus johnsonii NCC 533 (6 genes); Lactobacillus acidophilus NCFM (7 genes); Pediococcus pentosaceus ATCC 25745 (3 genes); Lactobacillus delbrueckii subsp. bulgaricus ATCC BAA-365 (7 genes); Lactobacillus casei ATCC 334 (3 genes); Lactobacillus brevis ATCC 367 (3 genes); Lactobacillus helveticus DPC 4571 (7 genes); Lactobacillus rhamnosus GG (3 genes)
Most common sites: GGTGTATTACAACGGTAATACACC, ATTGTAATAGAAAAATAGAACACT, AGTGTAACAGGTACGTAATACACT, AGTGTAATAGATAAACCGTACACT, ACTGTAATAGATAAATAATACAGT, AGTGTATTAATTAAATAATACAGT

Regulated gene orthologs, most conserved first:
- yhcF (Transcriptional regulator, GntR family): 9 of 9 genomes (lp_2615, LJ1302, LBA1189, PEPE_0054, LBUL_1563, LSEI_1880, LVIS_2001, lhv_1290, LGG_01937)
- yhcG (ABC-type multidrug transport system, ATPase component): 9 of 9 genomes (lp_2614, LJ1301, LBA1188, PEPE_0053, LBUL_1562, LSEI_1881, LVIS_2000, lhv_1289, LGG_01938)
- yhcI (ABC-type multidrug transport system, permease component): 9 of 9 genomes (lp_2613, LJ1300, LBA1187, PEPE_0052, LBUL_1561, LSEI_1882, LVIS_1999, lhv_1288, LGG_01939)
- ytsC (Putative antimicrobial peptide ABC exporter, ATP-binding subunit): 4 of 9 genomes (LJ0604, LBA1680, LBUL_0989, lhv_1774)
- ytsB (ABC-type antimicrobial peptide transport system, permease component): 4 of 9 genomes (LJ0605, LBA1679, LBUL_0990, lhv_1773)
- yhcI2 (ABC-type multidrug transport system, permease component): 3 of 9 genomes (LJ1299, LBA1186, lhv_1287)
- yhcI3 (ABC-type multidrug transport system, permease component): 2 of 9 genomes (LBA1184, lhv_1286)

Regulog: YhcF - Lactobacillaceae
Biological process: Multidrug resistance; Multidrug efflux
Regulator family: GntR/Others
